Pathway figure: Improving TRAIL-induced apoptosis in cancers by interfering with histone modifications
Paper: Improving TRAIL-induced apoptosis in cancers by interfering with histone modifications. Bao-Jie Zhang, et al. Cancer Drug Resist. 2020;3(4):791-803. PMC8992553, F2
Possible Homo sapiens genes, matched automatically to the figure's text: DIABLO, BAX, XIAP, BID, FADD

Caption: TRAIL-induced apoptotic pathways. After trimerization, TRAIL binds to death receptors, which triggers the formation of the DISC and activates caspase-8/10. Subsequently, activated caspase-8/10 induces cleavage of caspase-3/7, which leads to apoptosis. On the other hand, cleaved caspase-8/10 can also recruit Bid to trigger apoptosis via the intrinsic pathways. The intrinsic pathway is usually activated by DNA damage followed by p53 activation, whereas TRAIL-induced intrinsic apoptotic pathway is independent of p53. Interestingly, p53 has also been found to regulate TRAIL receptors DR4, DR5, DcR1, and DcR2[-]. Anti-apoptotic proteins, including c-FLIP, c-IAP1/2, Bcl-2, Bfl-1, Mcl-1, Bcl-XL, XIAP, and survivin, are shown in blue circles. DISC: death-inducing signalling complex; DR4: death receptor 4; DR4: death receptor 5; DcR1: decoy receptor 1; DcR2: decoy receptor 2
